Reaction: 2 hydroquinone + O2 = 2 1,4-benzoquinone + 2 H2O
Mass and charge balanced.

The same reaction in each source database:
- KEGG: 2 Hydroquinone + Oxygen <=> 2 p-Benzoquinone + 2 H2O
- MetaCyc: 2 hydroquinone + dioxygen => 2 1,4-benzoquinone + 2 H2O
- SABIO-RK: O2 + 2 Hydroquinone = 2 H2O + 2 1,4-Benzoquinone
- ModelSEED: O2 + 2 Quinol = 2 H2O + 2 Chinone

Names: hydroquinone:oxygen oxidoreductase; Hydroquinone:oxygen oxidoreductase; R02363; laccase; tyrosinase; ferroxidase
EC numbers: 1.10.3.2 (laccase); 1.14.18.1 (tyrosinase); 1.16.3.1 (ferroxidase)
Source identifiers: KEGG R02363, MetaCyc RXN-18851, SABIO-RK 2310, ModelSEED rxn01699
MetaNetX MNXR107465
